Nitrobenzenes
Rattus norvegicus, Comparative Toxicogenomics Database, MeSH D009578

Nitrobenzenes analog results in decreased expression of mRNA:
- Alox5ap, Bcl2l1, Ccr1, Crispld2, Ddah1, Ggt1, Grk5, Hk3, Hspa1a, Il1r2, Il1rap, Ltb4r, Mmp9, Nos2, Socs3, Tgm1 (PMID 19784758)

Nitrobenzenes analog results in increased expression of mRNA:
- Cck, Cd3d, Cd79b, Eno3, Gng8, Il9r, Jup, Lat, Nrp1, Rnase6, RT1-DOa, Srsf5, St8sia1 (PMID 19784758)
